Type: protein
Organism: Homo sapiens

Targets:
[this protein] increases the expression of GCK by transcriptional regulation (indirect). PMID 8866550
[this protein] increases the expression of Hexokinase (protein family) by transcriptional regulation (indirect). PMID 8866550
[this protein] increases the expression of INS by transcriptional regulation. PMID 11309388
[this protein] increases the expression of NKX6-1 by transcriptional regulation. PMID 11309388
[this protein] increases the expression of SLC2A2 by transcriptional regulation. PMID 11309388

Regulator: PDX1
Identifier: P52945
Protein name: Pancreas/duodenum homeobox protein 1